Glycogen biosynthesis in Trichomonas vaginalis (strain ATCC PRA-98 / G3)

Class: Glycan biosynthesis

Member: 1,4-alpha-glucan branching enzyme, gene TVAG_276310, UniProt A2ECR2, EC 2.4.1.18
  Transfers a segment of a (1->4)-alpha-D-glucan chain to a primary hydroxy group in a similar glucan chain. PMID:33895247
  Function: Branching enzyme that participates in the glycogen biosynthetic process (PubMed:33895247). Has affinity for polysaccharides with long outer branches and can add branches to both amylose and amylopectin (PubMed:33895247). Interacts directly with glycogen (PubMed:33895247).
  Evidence for the pathway: by similarity
